GAGE12F: innate immunity interactions
Curated in InnateDB. Organism: Homo sapiens.

- GMCL1 interacts with GAGE12F (physical association). pull down, T cell, embryonic kidney cell line, PMID 16189514